1-nonanol
Caenorhabditis elegans, Comparative Toxicogenomics Database, MeSH C014713

Interactions in context:
- [[Bupropion results in decreased activity of DAT-1 protein] which results in increased abundance of Dopamine] which affects the susceptibility to 1-nonanol (PMID 29069497)

Effects on cell and tissue processes:
- [Dopamine affects behavior] which affects the susceptibility to 1-nonanol (PMID 29069497)
- 1-nonanol affects olfactory behavior (PMID 39836634)
- Cannabidiol promotes the reaction [Chlorpyrifos inhibits the reaction [1-nonanol affects olfactory behavior]] (PMID 39836634)
- Chlorpyrifos inhibits the reaction [1-nonanol affects olfactory behavior] (PMID 39836634)
- Dronabinol promotes the reaction [Chlorpyrifos inhibits the reaction [1-nonanol affects olfactory behavior]] (PMID 39836634)
- Permethrin inhibits the reaction [1-nonanol affects olfactory behavior] (PMID 39836634)
- 1-nonanol affects response to odorant (PMID 39836634)
- Cannabidiol promotes the reaction [Chlorpyrifos inhibits the reaction [1-nonanol affects response to odorant]] (PMID 39836634)
- Chlorpyrifos inhibits the reaction [1-nonanol affects response to odorant] (PMID 39836634)
- Dronabinol promotes the reaction [Chlorpyrifos inhibits the reaction [1-nonanol affects response to odorant]] (PMID 39836634)
- Permethrin inhibits the reaction [1-nonanol affects response to odorant] (PMID 39836634)
